MNXR204489: reaction in the MetaNetX namespace

Reaction: D-glucuronate (MNXM1105765) + cerivastatin-M23 (MNXM1582204) = cerivastatin-M23-glucuronide (MNXM1582270) + H2O (WATER)
Mass and charge balanced.
Compounds:
- D-glucuronate (MNXM1105765; chebi:58720), C6H9O7, charge -1, SMILES O=C([O-])[C@H]1OC(O)[C@H](O)[C@@H](O)[C@@H]1O
- cerivastatin-M23 (MNXM1582204; vmhM:crvsm23), C25H31FNNaO6, charge 0, SMILES COCC1=C(C(C)CO)N=C(C(C)C)C(C=CC(O)CC(O)C(=O)[O-])=C1C1=CC=C(F)C=C1.[Na+]
- cerivastatin-M23-glucuronide (MNXM1582270; vmhM:cvm23gluc), C31H38FNNaO12, charge -1, SMILES COCC1=C(C(C)COC2OC(C(=O)[O-])C(O)C(O)C2O)N=C(C(C)C)C(/C=C/C(O)CC(O)C(=O)[O-])=C1C1=CC=C(F)C=C1.[Na+]
- H2O (WATER; mnx:WATER), H2O, charge 0, SMILES [H]O[H]

The same reaction in each source database:
- VMH CRVSM23hr: Water + cerivastatin-M23-glucuronide => D-glucuronate + cerivastatin-M23
- VMH CVM23GLUC_GLCAASE: Water + cerivastatin-M23-glucuronide => D-glucuronate + cerivastatin-M23
- VMH CVM23GLUC_GLCAASEe: Water + cerivastatin-M23-glucuronide => D-glucuronate + cerivastatin-M23
- VMH CVM23GLUC_GLCAASEepp: Water + cerivastatin-M23-glucuronide => D-glucuronate + cerivastatin-M23
